Pathway: gluconeogenesis
Organism: Helicobacter pylori (strain Shi470)

Class: Carbohydrate biosynthesis

Member: Fructose-1,6-bisphosphatase class 1, gene fbp (HPSH_07980), UniProt B2UVU9, EC 3.1.3.11
  beta-D-fructose 1,6-bisphosphate + H2O = beta-D-fructose 6-phosphate + phosphate [RHEA:11064]
  Cofactors: Mg(2+)
  Location: Cytoplasm
  Evidence for the pathway: by sequence model
Member: Glucose-6-phosphate isomerase, gene pgi (HPSH_06020), UniProt B2UUS4, EC 5.3.1.9
  alpha-D-glucose 6-phosphate = beta-D-fructose 6-phosphate [RHEA:11816]
  Location: Cytoplasm
  Function: Catalyzes the reversible isomerization of glucose-6-phosphate to fructose-6-phosphate.
  Evidence for the pathway: by sequence model
Member: Triosephosphate isomerase, gene tpiA (HPSH_00995), UniProt B2US24, EC 5.3.1.1
  D-glyceraldehyde 3-phosphate = dihydroxyacetone phosphate [RHEA:18585]
  Location: Cytoplasm
  Function: Involved in the gluconeogenesis. Catalyzes stereospecifically the conversion of dihydroxyacetone phosphate (DHAP) to D-glyceraldehyde-3-phosphate (G3P).
  Evidence for the pathway: by sequence model
